Organism: Saccharomyces cerevisiae S288C
EC: 1.1.1.303
Location: Cytoplasm. Nucleus
General function: Involved in zinc ion binding
Specific function: Catalyzes the irreversible reduction of 2,3-butanediol to (S)-acetoin in the presence of NADH (Potential)

Pathways:
Butanoate metabolism (ec00650)

Metabolites:
NAD; NADH; Acetoin; Diacetyl; (R)-Acetoin

Gene Ontology:
Function: binding; ion binding; cation binding; metal ion binding; transition metal ion binding; oxidoreductase activity; zinc ion binding; catalytic activity
Process: oxidation reduction; metabolic process

References:
PMID 7731988, PMID 17322287, PMID 11470516, PMID 14562095, PMID 14562106, PMID 14871952

Protein: Probable diacetyl reductase [(R)-acetoin forming] 2 (BDH2, YAL061W, UniProt P39713)